A drug group

Class
  Neuropsychiatric agent
  DG01564  Opioid receptor agonist
  DG01563  mu-Opioid receptor agonist
  Analgesic
  DG01984  Opioid analgesics
  Metabolizing enzyme substrate
  DG02924  UGT substrate

This drug group is Morphine.
KEGG drug group DG00810

Members
  D08233  Morphine (BAN)
  D00842  Morphine sulfate (USP); Morphine sulfate hydrate (JP19)  <JP/US>
  D02271  Morphine hydrochloride hydrate (JP19)  <JP>
  D08234  Morphine tartrate

Comment
  ATC code: N02AA01
